Pathway figure: Dose-dependent MeHg-induced gene expression alterations within the Wnt-signaling pathway
Paper: A Systems-Based Approach to Investigate Dose- and Time-Dependent Methylmercury-Induced Gene Expression Response in C57BL/6 Mouse Embryos Undergoing Neurulation. Joshua F. Robinson, et al. Birth Defects Res B Dev Reprod Toxicol. ;89(3):188-200. PMC3726008, F5
Candidate Homo sapiens genes, from OCR of the figure and alias matching: SKP1, FZD1, TBL1X, SMAD3, PSEN1, PRKACB, TBL1XR1, CUL1, RBX1, LRP5, LRP6, CHD8, LEF1, SFRP1, TCF7, GSK3B, BCAT1, APC, CSNK1E, CSNK1A1, VANGL2, CELSR1, ROCK2, DAAM1, RHOA

Caption: Dose-dependent MeHg-induced gene expression alterations within the Wnt-signaling pathway. The degree of impact by MeHg is displayed in genes identified to be significantly altered by MeHg (ANOVA, P<0.0005) and linked with the Wnt Signaling Pathway (). Each gene is color coded based on fold change of response (log 2 scale) for each gene with 1, 4, and 6 mg/kg BW MeHg, respectively. Only fold change values associated with 8 h exposure data are displayed. Fold change values are not present for genes identified to be not significantly altered by MeHg. Pathways were generated via the Wnt-signaling pathway (http://www.genome.jp/) with modifications, including the addition of genes, Wnt5a and Celsr1 to the Non-Canonical Wnt-signaling pathway due to recent studies suggesting an important role in activation of this pathway (; , ; ; ; ). The Wnt-signaling pathway represented the most enriched KEGG pathway within genes significantly altered by MeHg.
